Category: Organic anion transporters (OATs)
Organism: Homo sapiens
Source: scConnect, family

Members (6):
- SLC22A10, SLC22A11, SLC22A6, SLC22A7, SLC22A8, SLC22A9